Pathway figure: A: Strychnine treatment alone disinhibits GABAergic synaptic boutons that express NOS, leading to strong production of NO
Paper: Gycine and GABA interact to regulate the nitric oxide/cGMP signaling pathway in the turtle retina. DOU YU, et al. Vis Neurosci. ;22(6):825-838. PMC1464840, F6

Caption: A: Strychnine treatment alone disinhibits GABAergic synaptic boutons that express NOS, leading to strong production of NO. GABAergic NOS amacrine cells may have wide-field arborizations and potentially more synaptic boutons expressing NOS than glycinergic amacrine synaptic boutons. These high levels of NO stimulate basal levels of sGC in glycinergic synaptic boutons still receiving GABAAR inhibition and activate sGC in disinhibited GABAergic synaptic boutons receiving glycinergic inhibition, leading to strong cGMP production. B: Adding TPMPA enhances glutamate output from the bipolar cell axon terminals onto both GABAergic and glycinergic amacrine dendritic processes, leading to enhanced inhibition between amacrine cells. However, the presence of strychnine prevents enhanced glycinergic inhibition of GABAergic synaptic boutons containing NOS or sGC, therefore the level of NO production from GABAergic cells should remain similar to that seen with strychnine alone. Enhanced GABAergic inhibition through GABAAR, however, would reduce the activity of sGC in glycinergic synaptic boutons. The net result of adding TPMPA would be similar levels of NO production but reduced cGMP production. It is also possible that the sources of NO are further away from the cells with sGC. C: Bicuculline treatment alone disinhibits glycinergic synaptic boutons expressing NOS. However, since glycinergic amacrine cells may be narrow-field cells, potentially having fewer synaptic boutons containing NOS, the effect of bicuculline on NO production is moderate. Since cGMP production is predominantly localized with glycine, more synaptic boutons expressing sGC may be glycinergic. Bicuculline would excite these glycinergic sGC-containing synaptic boutons, increasing the NO-sensitivity of the sGC in these boutons to the moderate levels of NO, still permitting a strong increase in cGMP levels. It is also possible that the sources of NO are closer to the cells with sGC. D: Adding TPMPA will enhance the glycinergic inhibition on the minority of sGC-containing synaptic boutons that are GABAergic, leading to slightly reduced cGMP levels.
